Receptor: Olfr78
Organism: Mus musculus

Ligands in cell-cell communication lists:
- Dsg4 (Desmoglein-4): listed by NicheNet v1; predicted